A biochemical reaction

Equation:
Paspaline + Oxygen + NADPH + H+ <=> Terpendole E + NADP+ + H2O

Compounds:
* H2O (C00001, H2O)
* NADPH (C00005, C21H30N7O17P3)
* NADP+ (C00006, C21H29N7O17P3)
* Oxygen (C00007, O2)
* H+ (C00080, H)
* Paspaline (C20530, C28H39NO2)
* Terpendole E (C20536, C28H39NO3)

Substrate-product pairs:
* NADPH / NADP+ (RC00001)
* Paspaline / Terpendole E (RC01218)

Pathways:
* Indole diterpene alkaloid biosynthesis (map00403)
* Biosynthesis of secondary metabolites (map01110)

The reaction described above: paspaline,NADPH:oxygen oxidoreductase
KEGG reaction R10373

Enzymes:
* (EC 1.14.13.-)

Orthologs:
* cytochrome P450 monooxygenase (LTMQ, TERQ, K18393)

Comment:
* cytochrome P450 monooxygenase, TerQ
